A drug

## Efficacy
* Radioactive agent

This drug is Diohippuric acid I 125 (USAN).
KEGG drug D03849

## Cross-references
* PubChem: 17397935
